sulfoacetaldehyde degradation II (MetaCyc pathway; reactions matched in BKMS-react)

- sulfoacetaldehyde dehydrogenase (EC 1.2.1.73): 2-sulfoacetaldehyde + H2O + NAD+ = sulfoacetate + NADH + 2 H+
   note: natural substrates
   ids: KEGG R06980; MetaCyc RXN-9592; BRENDA BR48921
Gene names in square brackets are Swiss-Prot proteins with that EC number.